beta-myrcene/(E)-beta-ocimene synthase 2 (TPS24, UniProt Q9LRZ6)

Organism: Arabidopsis thaliana
Cofactors: Magnesium
EC: 4.2.3.15; 4.2.3.16

Function
Beta-myrcene/(E)-beta-ocimene synthase 2 is an enzyme found in the chloroplast that can can function as a myrcene synthase and catalyze the conversion of geranyl diphosphate into myrcene. It requires either magnesium or manganese ions as cofactors.

Reactions catalysed
Geranyl-PP => 7-Methyl-3-methylene-1,6-octadiene + Pyrophosphate